Fatty acid elongation in an organism that the file does not name
Subsystem of Published model iPP668, a genome-scale metabolic model of an organism that the file does not name. It holds 6 reactions.
The model file names no subsystems; reactions are grouped by the subsystem or pathway that their identifiers have in BiGG, VMH, KEGG or MetaCyc, so a group may be only a fragment of its pathway.

1. Fatty acyl CoA synthase  n C80CoA   lumped reaction (FAS80COA_L), EC 2.3.1.86
   accoa + 9 h + 3 malcoa + 6 nadph → 3 co2 + 3 coa + 3 h2o + 6 nadp + occoa  (cytoplasm)

2. Fatty acyl CoA synthase  n C100CoA (FAS100COA), EC 2.3.1.86
   3 h + malcoa + 2 nadph + occoa → co2 + coa + dcacoa + h2o + 2 nadp  (cytoplasm)

3. Fatty acyl CoA synthase  n C120CoA (FAS120COA), EC 2.3.1.86
   dcacoa + 3 h + malcoa + 2 nadph → co2 + coa + ddcacoa + h2o + 2 nadp  (cytoplasm)

4. Fatty acyl CoA synthase  n C140CoA (FAS140COA), EC 2.3.1.86
   ddcacoa + 3 h + malcoa + 2 nadph → co2 + coa + h2o + 2 nadp + tdcoa  (cytoplasm)

5. Fatty acyl CoA synthase  n C160CoA (FAS160COA), EC 2.3.1.86
   3 h + malcoa + 2 nadph + tdcoa → co2 + coa + h2o + 2 nadp + pmtcoa  (cytoplasm)

6. Fatty acyl CoA synthase  n C180CoA (FAS180COA), EC 2.3.1.86
   3 h + malcoa + 2 nadph + pmtcoa → co2 + coa + h2o + 2 nadp + stcoa  (cytoplasm)